Type: protein
Organism: Homo sapiens

Curated causal relations that act on it:
- HIF1A (Hypoxia-inducible factor 1-alpha) increases the expression of [this protein] by transcriptional regulation (indirect).
  Evidence (PMID 21207956; Homo sapiens, K-562 cell): Hypoxia-induced expression of erythroid-specific [this protein] is mediated by HIF1 in erythroid cells.

Regulated entity: ALAS2
Identifier: P22557
Protein name: 5-aminolevulinate synthase, erythroid-specific, mitochondrial